The Transmembrane α-helical Peptide Phospholipid Translocation (TMP-PLT) Family (TC 2.B.7)
============================================================

Transporter Classification Database family. Class 2: Electrochemical Potential-driven Transporters; subclass 2.B: Nonribosomally synthesized porters.

Kol et al. (2001; 2003) have demonstrated that membrane spanning segments of specific inner membrane proteins can catalyze translocation of phospholipids across the cytoplasmic membrane of E. coli. Transmembrane α-helical peptides corresponding to TMSs in known proteins mediate flip-flop of 2-6-(7-nitro-2,1,3-benzoxadiazol-4-yl) aminocaproyl (C6-NBD)-phospholipids. This has been demonstrated in proteoliposomes composed of E. coli phospholipids and a subset of bacterial membrane proteins. Leader peptidase of E. coli (225 aas; gi_16131214; 7 putative TMSs) and the KcsA potassium channel of Streptomyces lividans (TC #1.A.111) both induce phospholipid translocation although the E. coli ABC protein, MsbA (TC #3.A.1.106.1), and the E. coli OmpT outer membrane protease 3b (VII; gi_16128548) did not. These results suggest that some transmembrane α-helical segments can catalyze phospholipid translocation while others cannot.

The putative phospholipid transport reaction catalyzed by transmembrane α-helical peptides and proteins is:

phospholipid (inner monolayer of the bilayer) phospholipid (outer monolayer of the bilayer).